MNXR185040: reaction in the MetaNetX namespace

Reaction: 2 malonyl-CoA (MNXM1106093) + (E)-caffeoyl-CoA (MNXM1369521) + H(+) (MNXM1) = 2 CO2 (MNXM13) + 3 CoA (MNXM727276) + hispidin (MNXM738258)
Mass and charge balanced.
Compounds:
- malonyl-CoA (MNXM1106093; chebi:57384), C24H33N7O19P3S, charge -5, SMILES CC(C)(COP(=O)([O-])OP(=O)([O-])OC[C@H]1O[C@@H](N2C=NC3=C2N=CN=C3N)[C@H](O)[C@@H]1OP(=O)([O-])[O-])[C@@H](O)C(=O)NCCC(=O)NCCSC(=O)CC(=O)[O-]
- (E)-caffeoyl-CoA (MNXM1369521; chebi:87136), C30H38N7O19P3S, charge -4, SMILES CC(C)(COP(=O)([O-])OP(=O)([O-])OC[C@H]1O[C@@H](N2C=NC3=C2N=CN=C3N)[C@H](O)[C@@H]1OP(=O)([O-])[O-])[C@@H](O)C(=O)NCCC(=O)NCCSC(=O)/C=C/C1=CC=C(O)C(O)=C1
- H(+) (MNXM1; mnx:PROTON), H, charge 1, SMILES [H+]
- CO2 (MNXM13; chebi:16526), CO2, charge 0, SMILES O=C=O
- CoA (MNXM727276; chebi:57287), C21H32N7O16P3S, charge -4, SMILES CC(C)(COP(=O)([O-])OP(=O)([O-])OC[C@H]1O[C@@H](N2C=NC3=C2N=CN=C3N)[C@H](O)[C@@H]1OP(=O)([O-])[O-])[C@@H](O)C(=O)NCCC(=O)NCCS
- hispidin (MNXM738258; chebi:190288), C13H9O5, charge -1, SMILES O=C1C=C([O-])C=C(/C=C/C2=CC(O)=C(O)C=C2)O1
EC numbers: 2.3.1.M47

The same reaction in each source database:
- MetaCyc RXN-19128: 2 malonyl-CoA + (E)-caffeoyl-CoA + H+ => hispidin + 2 CO2 + 3 coenzyme A
- ModelSEED rxn43245: 2 H+ + 2 Malonyl-CoA + Caffeoyl-CoA = 3 CoA + 2 CO2 + 2-[2-(3,4-dihydroxyphenyl)ethenyl]-6-hydroxy-pyran-4-one
